Target family: CYP1 family
Class: enzyme

Members:
CYP1A1: CYP1A1 (cytochrome P450 family 1 subfamily A member 1)
CYP1A2: CYP1A2 (cytochrome P450 family 1 subfamily A member 2)
CYP1B1: CYP1B1 (cytochrome P450 family 1 subfamily B member 1)